A KEGG ortholog group

Functional classification:
* KEGG Orthology (KO) > Not Included in Pathway or Brite > Unclassified: metabolism > Secondary metabolism

The ortholog described above: helvolic acid biosynthesis 3-ketosteroid Delta1-dehydrogenase
KEGG ortholog K22732
Symbol: HELE

Cross-references:
* COG: COG1053

References:
* Mitsuguchi H et al. Biosynthesis of steroidal antibiotic fusidanes: functional analysis of oxidosqualene cyclase and subsequent tailoring enzymes from Aspergillus fumigatus. J Am Chem Soc 131:6402-11 (2009) PMID:19415934
* Lv JM et al. Biosynthesis of helvolic acid and identification of an unusual C-4-demethylation process distinct from sterol biosynthesis. Nat Commun 8:1644 (2017) PMID:29158519
